Automatic matches of the figure's words to Homo sapiens gene names (unchecked): PTEN, TP53, MDM2, PDGFRA, RB1, NF1

Caption: The role played by various miRNAs in glioblastoma (A) proliferation and (B) evading growth suppression. (A) The expression of various ligands that bind to receptor tyrosine kinases is promoted by specific miRNAs. The PTEN signaling pathway, which inhibits proliferation, is downregulated by three specific miRNAs (miR17-5p, miR-23a-3p and miR-26a-5p), while the RAS pathway promoting proliferation is upregulated by miR-143-3p, miR-123-3p and let5a-5p. (B) The regulation and signaling of cyclin D are controlled through numerous miRNAs. The ability of p53 to downregulate growth suppression is downregulated by miR10p-5p and MDM2, whose expression is upregulated by various miRNAs.
Paper: MicroRNA Interrelated Epithelial Mesenchymal Transition (EMT) in Glioblastoma. Botle Precious Setlai, et al. Genes (Basel). 2022 Feb;13(2):244. PMC8872331, F3
Pathway figure: MicroRNA Interrelated Epithelial Mesenchymal Transition (EMT) in Glioblastoma
